Organism: Rhodococcus sp

Member: Haloalkane dehalogenase, gene dhaA, UniProt P0A3G3, EC 3.8.1.5
  1-haloalkane + H2O = a halide anion + a primary alcohol + H(+) [RHEA:19081]

Pathway: haloalkane degradation (xenobiotic degradation) in Rhodococcus sp.
